Reaction: hydrogencarbonate (MNXM1094693) + 5-amino-1-(5-phospho-beta-D-ribosyl)imidazole (MNXM1105983) + ATP (MNXM3) = 2 H(+) (MNXM1) + ADP (MNXM40333) + 5-carboxyamino-1-(5-phospho-D-ribosyl)imidazole (MNXM728322) + phosphate (MNXM9)
Mass and charge balanced.
Compounds:
- hydrogencarbonate (MNXM1094693; chebi:17544), CHO3, charge -1, SMILES [H]OC(=O)[O-]
- 5-amino-1-(5-phospho-beta-D-ribosyl)imidazole (MNXM1105983; chebi:137981), C8H13N3O7P, charge -1, SMILES NC1=C[NH+]=CN1[C@@H]1O[C@H](COP(=O)([O-])[O-])[C@@H](O)[C@H]1O
- ATP (MNXM3; chebi:30616), C10H12N5O13P3, charge -4, SMILES NC1=NC=NC2=C1N=CN2[C@@H]1O[C@H](COP(=O)([O-])OP(=O)([O-])OP(=O)([O-])[O-])[C@@H](O)[C@H]1O
- H(+) (MNXM1; mnx:PROTON), H, charge 1, SMILES [H+]
- ADP (MNXM40333; chebi:456216), C10H12N5O10P2, charge -3, SMILES NC1=NC=NC2=C1N=CN2[C@@H]1O[C@H](COP(=O)([O-])OP(=O)([O-])[O-])[C@@H](O)[C@H]1O
- 5-carboxyamino-1-(5-phospho-D-ribosyl)imidazole (MNXM728322; chebi:58730), C9H11N3O9P, charge -3, SMILES O=C([O-])NC1=CN=CN1[C@@H]1O[C@H](COP(=O)([O-])[O-])[C@@H](O)[C@H]1O
- phosphate (MNXM9; chebi:43474), HO4P, charge -2, SMILES [H]OP(=O)([O-])[O-]

The same reaction in each source database:
- BiGG: 5-phosphoribosyl-5-carboxyaminoimidazole + ADP C10H12N5O10P2 + H+ + Phosphate = 5-amino-1-(5-phospho-D-ribosyl)imidazole + ATP C10H12N5O13P3 + Bicarbonate
- KEGG: ATP + Aminoimidazole ribotide + HCO3- <=> ADP + Orthophosphate + 5-Carboxyamino-1-(5-phospho-D-ribosyl)imidazole
- MetaCyc: 5-amino-1-(5-phospho-beta-D-ribosyl)imidazole + ATP + hydrogen carbonate => 2 H+ + N5-carboxyaminoimidazole ribonucleotide + ADP + phosphate
- Rhea: 5-amino-1-(5-phospho-beta-D-ribosyl)imidazole + hydrogencarbonate + ATP = 5-carboxyamino-1-(5-phospho-D-ribosyl)imidazole + ADP + phosphate + 2 H(+)
- SABIO-RK: ATP + Aminoimidazole ribotide + Hydrogencarbonate = ADP + Phosphate + 5-carboxyamino-1-(5-phospho-D-ribosyl)imidazole
- ModelSEED: ATP + H2CO3 + AIR = ADP + Phosphate + 2 H+ + 5-phosphoribosyl-5-carboxyaminoimidazole

Names: Phosphoribosylaminoimidazole carboxylase; 5-amino-1-(5-phospho-D-ribosyl)imidazole:carbon-dioxide ligase (ADP-forming); 5-(carboxyamino)imidazole ribonucleotide synthase; 5-amino-1-(5-phospho-D-ribosyl)imidazole:carbon-dioxide ligase; N5-CAIR synthetase; N5-carboxyaminoimidazole ribonucleotide synthetase; PurK; R07404; phosphoribosylaminoimidazole carboxylase; phosphoribosylaminoimidazolecarboxylase
EC numbers: 6.3.4.18 (5-(carboxyamino)imidazole ribonucleotide synthase)
Source identifiers: BiGG AIRC2, KEGG R07404, MetaCyc RXN0-742, Rhea 19317, SABIO-RK 8893, ModelSEED rxn05114
MetaNetX MNXR111053
